Schematic representation suggested for the plausible mechanisms of action of BKM120 in KG-1 cells
PI3K Abrogation Using Pan-PI3K Inhibitor BKM120 Gives Rise to a Significant Anticancer Effect on AML-Derived KG-1 Cells by Inducing Apoptosis and G2/M Arrest. Soroush Sadeghi, et al. Turk J Haematol. 2020 Sep;37(3):167-176. PMC7463220, F7

Schematic representation suggested for the plausible mechanisms of action of BKM120 in KG-1 cells. Via abrogation of the PI3K signaling pathway, BKM120 diminished the survival and proliferative capacity of the cells, possibly through escalation of cyclin-dependent kinase inhibitors p21 and p27 and subsequent G2/M arrest. As presented, suppression of PI3K induced apoptotic cell death through upregulation of proapoptotic genes and downregulation of antiapoptotic genes, which may, at least in part, be overshadowed by the activation of c-Myc expression.

Possible Homo sapiens genes, matched automatically to the figure's text: PIK3CA, PIK3CG, PIK3R3, PIK3R4, PIK3CB, PIK3CD, PIK3R5, PIK3R6, BAX
